aminodeoxychorismate lyase
EC 4.1.3.38
Class: Lyases > Carbon-carbon lyases > Oxo-acid-lyases
Systematic name: 4-amino-4-deoxychorismate pyruvate-lyase (4-aminobenzoate-forming)
Also called: enzyme X; 4-amino-4-deoxychorismate lyase; 4-amino-4-deoxychorismate pyruvate-lyase

Reaction
4-amino-4-deoxychorismate = 4-aminobenzoate + pyruvate

Reactions in KEGG
4-Amino-4-deoxychorismate <=> 4-Aminobenzoate + Pyruvate (R05553)

Substrates
4-amino-4-deoxychorismate

Products
4-aminobenzoate; pyruvate

Pathways
Folate biosynthesis (map00790)

Comment
A pyridoxal-phosphate protein. Forms part of the folate biosynthesis pathway. Acts on 4-amino-4-deoxychorismate, the product of EC 2.6.1.85, aminodeoxychorismate synthase, to form p-aminobenzoate.

Orthologs
para-aminobenzoate synthetase / 4-amino-4-deoxychorismate lyase (pabBC, K03342)
4-amino-4-deoxychorismate lyase (ADCL, K18482): Arabidopsis ADCL
4-amino-4-deoxychorismate lyase (pabC, K02619): budding yeast ABZ2; E. coli pabC

History
EC 4.1.3.38 created 2003

References
Ye QZ et al. p-Aminobenzoate synthesis in Escherichia coli: purification and characterization of PabB as aminodeoxychorismate synthase and enzyme X as aminodeoxychorismate lyase. Proc Natl Acad Sci U S A 87:9391-5 (1990) PMID:2251281
Green JM et al. Characterization and sequence of Escherichia coli pabC, the gene encoding aminodeoxychorismate lyase, a pyridoxal phosphate-containing enzyme. J Bacteriol 174:5317-23 (1992) PMID:1644759
Nakai T et al. Three-dimensional structure of 4-amino-4-deoxychorismate lyase from Escherichia coli. J Biochem (Tokyo) 128:29-38 (2000) PMID:10876155
